C1a-C1b:*-C6a:C5a-C5a; C5a-C5a:C1b+*-*+S2a:C1a+O5a-C1b+O5a
KEGG reaction class RC02947 (atom-type changes at the reaction centre, the different atoms and the matched atoms)

[Substrate-product pairs]
- Malonyl-CoA / 3,5,7,9,11,13,15-Heptaoxo-hexadecanoyl-[acp]
- Malonyl-CoA / 3,5,7,9,11,13,15,17,19-Nonaoxo-eicosanoyl-[acp]

[Reactions]
- 10 Malonyl-CoA + Acyl-carrier protein <=> 3,5,7,9,11,13,15,17,19-Nonaoxo-eicosanoyl-[acp] + 10 CO2 + 10 CoA (R06643)
- 8 Malonyl-CoA + Acyl-carrier protein <=> 3,5,7,9,11,13,15-Heptaoxo-hexadecanoyl-[acp] + 8 CO2 + 8 CoA (R09258)

[Pathways]
- Metabolic pathways (rn01100)
- Biosynthesis of secondary metabolites (rn01110)

[Orthologs]
- minimal PKS ketosynthase (KS/KS alpha) [EC:2.3.1.- 2.3.1.260 2.3.1.235] (K05551)
- minimal PKS chain-length factor (CLF/KS beta) [EC:2.3.1.- 2.3.1.260 2.3.1.235] (K05552)
- minimal PKS acyl carrier protein (K05553)
